acrE, cytoplasmic membrane lipoprotein (Escherichia coli K-12)
============================================================

Lipid-related gene in the LIPID MAPS Proteome Database (LMP007623). Gene ID 947706. UniProt P24180.

Synonyms: ECK3252; JW3233; envC
Summary: AcrE is attached to the inner membrane. [More information is available at EcoGene: EG10266]. AcrEF is a multidrug efflux system in Escherichia coli that is highly homologous to the AcrAB multidrug efflux system . [More information is available at EcoCyc: EG10266].